Arf3 (MGI:MGI:99432)
GO-CAM causal activity model. Organism: Mus musculus.

Annotated activities:
- Arf3 has GTP binding [author statement supported by traceable reference: PMID 8947846]
- Arf3 acts causally upstream of or within protein transport [author statement supported by traceable reference: PMID 8947846]
Other statements:
- Arf3 (located in Golgi apparatus) [direct assay: PMID 8947846]